SynGO synapse annotation of Bin1
Organism: Mus musculus
Type: Gene Ontology causal activity model
Rationale: Synaptosomes of Amphiphysin knockout mice display reduced recycling of synaptic vesicles (Fig. 4 C,D). Cortical neurons in culture show also defects in synaptic vesicle dynamics as revealed by FM1-43 dye studies. 13/10/2017 Pim - Endocytosis of SVs is measured by quanitfying uptake of FM1-43 upon stimulation of synaptosomes.. Experimental description: "Decreased Synaptic Vesicle Recycling Efficiency and Cognitive Deficits in Amphiphysin 1 Knockout Mice". p. 789 (title)
Gene products: Bin1

Annotated activities:
1. activity of Bin1 [cell-based assay, confocal microscopy, genetically encoded fluorescent electrophysiology assay, knockout: PMID 11879655]
   part of: synaptic vesicle endocytosis (occurs in glutamatergic synapse (part of cerebral cortex)) [PMID 11879655]